MNXR145765: reaction in the MetaNetX namespace

Reaction: NADP(+) (MNXM5) + menaquinol-6 (MNXM7517) = Menaquinone 6 (MNXM727390) + NADPH (MNXM738702)
Not balanced or not checked.
Compounds:
- NADP(+) (MNXM5; chebi:58349), C21H25N7O17P3, charge -3, SMILES NC(=O)C1=CC=C[N+]([C@@H]2O[C@H](COP(=O)([O-])OP(=O)([O-])OC[C@H]3O[C@@H](N4C=NC5=C4N=CN=C5N)[C@H](OP(=O)([O-])[O-])[C@@H]3O)[C@@H](O)[C@H]2O)=C1
- menaquinol-6 (MNXM7517; chebi:84536), C41H58O2, charge 0, SMILES CC(C)=CCC/C(C)=C/CC/C(C)=C/CC/C(C)=C/CC/C(C)=C/CC/C(C)=C/CC1=C(C)C(O)=C2C=CC=CC2=C1O
- Menaquinone 6 (MNXM727390; biggM:mqn6)
- NADPH (MNXM738702; chebi:57783), C21H26N7O17P3, charge -4, SMILES NC(=O)C1=CN([C@@H]2O[C@H](COP(=O)([O-])OP(=O)([O-])OC[C@H]3O[C@@H](N4C=NC5=C4N=CN=C5N)[C@H](OP(=O)([O-])[O-])[C@@H]3O)[C@@H](O)[C@H]2O)C=CC1

The same reaction in each source database:
- BiGG NADPHQR: Nicotinamide adenine dinucleotide phosphate + Menaquinol 6 = H+ + Nicotinamide adenine dinucleotide phosphate - reduced + Menaquinone 6
